4-hydroxyphenylacetate degradation in Shigella sonnei (strain Ss046)

Class: Aromatic compound metabolism

Sub-pathway: pyruvate and succinate semialdehyde from 4-hydroxyphenylacetate
Step 7 of 7: 4-hydroxy-2-oxo-heptane-1,7-dioate aldolase, gene hpcH (SSON_4494), UniProt Q3YU43, EC 4.1.2.52
  4-hydroxy-2-oxoheptanedioate = succinate semialdehyde + pyruvate [RHEA:25788]
  Cofactors: a divalent metal cation
  Function: Catalyzes the reversible retro-aldol cleavage of 4-hydroxy-2-ketoheptane-1,7-dioate (HKHD) to pyruvate and succinic semialdehyde.
  Evidence for the pathway: by sequence model
